Data on one enzyme class from the literature (BRENDA) (part 2 of 2)
Reaction: L-valine + H2O + NADP+ = 3-methyl-2-oxobutanoate + NH3 + NADPH + H+

Cofactors:
- VDH2: not with 3-acetylpyridine-NAD+, compared to VDH1 with 100% of the activity with NAD+; Kitasatospora aureofaciens [Nguyen 1995b]
- VDH2: not with NADP+, compared to VDH1 with 10.8% of the activity with NAD+; Streptomyces fradiae [Nguyen 1995c]
- not with NADP+ and NADPH; Streptomyces coelicolor, Streptomyces virginiae, Kitasatospora aureofaciens [Navarrete 1990, Priestley 1989, Nguyen 1995b]
- plant enzyme not coupled to NAD+ and NADH; Phaseolus vulgaris, Triticum aestivum, Pisum sativum, Zea mays, Glycine max, Plantago sp. [Kagan 1968]
- 1,N6-etheno-NAD+ (64.4% of the activity with NAD+); Streptomyces fradiae [Vancura 1988]
- 1,N6-etheno-NAD+ (VDH2: 62.4% of the activity with NAD+); Kitasatospora aureofaciens [Nguyen 1995b]
- 1,N6-etheno-NAD+ (VDH2: 70.5% of the activity with NAD+); Streptomyces fradiae [Nguyen 1995c]
- 3-acetylpyridine-NAD+ (64.5% of the activity with NAD+); Streptomyces fradiae [Vancura 1988]
- 3-pyridinealdehyde-NAD+ (VDH2: 37.5% of the activity with NAD+); Kitasatospora aureofaciens [Nguyen 1995b]
- 3-pyridinealdehyde-NAD+ (VDH2: 47.2% of the activity with NAD+, VDH1: no activity); Streptomyces fradiae [Nguyen 1995c]
- Alpha-NAD+ (3.6% of the activity with NAD+); Streptomyces fradiae [Vancura 1988]
- Alpha-NAD+ (VDH2: 5% of the activity with NAD+, VDH1: no activity); Kitasatospora aureofaciens [Nguyen 1995b]
- Alpha-NAD+ (VDH2: 5.8% of the activity with NAD+); Streptomyces fradiae [Nguyen 1995c]
- deamino-NAD+ (93.9% of the activity with NAD+); Streptomyces fradiae [Vancura 1988]
- deamino-NAD+ (VDH2: 124% of the activity with NAD+); Streptomyces fradiae [Vancura 1988, Nguyen 1995c]
- deamino-NAD+ (VDH2: 375.5% of the activity with NAD+); Kitasatospora aureofaciens [Nguyen 1995b]
- deamino-NAD+ (amino group in the adenine moiety of NAD+ is not essential); Streptomyces fradiae [Nguyen 1995c]
- NAD+; Priestia megaterium, Streptomyces albus, Streptomyces coelicolor, Streptomyces fradiae, Streptomyces virginiae, Kitasatospora aureofaciens [Honorat 1990, Hyun 2000a, Hyun 2000b, Hyun 2006]
- NAD+ (NAD+ required, no use of NADP+); Streptomyces coelicolor, Streptomyces virginiae, Kitasatospora aureofaciens, Streptomyces fradiae [Navarrete 1990, Priestley 1989, Nguyen 1995b, Nguyen 1995c]
- NAD+ (natural cofactor for oxidative deamination); Streptomyces fradiae, Kitasatospora aureofaciens [Vancura 1988, Nguyen 1995b, Nguyen 1995c]
- NADH; Streptomyces albus, Streptomyces coelicolor, Streptomyces fradiae, Streptomyces virginiae, Kitasatospora aureofaciens [Hyun 2000a, Hyun 2000b, Nguyen 1995c, Hyun 2006]
- NADH (NADH could not be replaced with NADPH for the reductive amination); Priestia megaterium, Streptomyces fradiae, Streptomyces coelicolor, Streptomyces virginiae, Kitasatospora aureofaciens [Honorat 1990, Vancura 1988, Navarrete 1990, Priestley 1989, Nguyen 1995b]
- NADP+ (10.8% of the activity with NAD+); Streptomyces fradiae [Vancura 1988]
- NADP+ (in plants enzyme is coupled exclusively to NADP+); Pisum sativum, Phaseolus vulgaris, Triticum aestivum, Zea mays, Glycine max, Plantago sp. [Kagan 1969, Kagan 1968, Kagan 1970]
- NADP+ (shoots: enzyme affinity to NADP+ less than to NADPH); Pisum sativum [Kagan 1970]
- NADPH (in plants valine dehydrogenase coupled exclusively to NADPH); Pisum sativum, Phaseolus vulgaris, Triticum aestivum, Zea mays, Glycine max, Plantago sp. [Kagan 1969, Kagan 1968, Kagan 1970]
- nicotinamide guanine dinucleotide (92.9% of the activity with NAD+); Streptomyces fradiae [Vancura 1988]
- nicotinamide guanine dinucleotide (VDH2: 80% of the activity with NAD+); Kitasatospora aureofaciens [Nguyen 1995b]

Activators (+):
- 2-mercaptoethanol (presence of 2-mercaptoethanol or dithiothreitol at 10 mM required for maximal activity); Streptomyces fradiae [Vancura 1988]
- dithiothreitol (presence of 2-mercaptoethanol or dithiothreitol at 10 mM required for maximal activity); Streptomyces fradiae [Vancura 1988]
- L-valine (L-valine in growth medium induces VDH activity, not interfered by ammonia); Streptomyces fradiae, Kitasatospora aureofaciens [Nguyen 1995a]
- L-valine (VDH synthesis induced by L-valine, but severely repressed by ammonia); Kitasatospora aureofaciens, Streptomyces fradiae [Nguyen 1995b, Nguyen 1995c]
- L-valine (enzyme induced 100fold by L-valine); Streptomyces virginiae [Priestley 1989]

Inhibitors (-):
- no inhibition by nucleotide mono-, di-, triphosphates or the free bases adenine, cytosine, thymine, guanine and uracil; Streptomyces virginiae [Priestley 1989]
- (NH4)2SO4; Streptomyces coelicolor [Navarrete 1990]
- (NH4)2SO4 (enzyme is sensitive to high concentrations); Streptomyces virginiae [Priestley 1989]
- 2-oxoisovalerate (65 mM, 50% loss of specific activity); Priestia megaterium [Honorat 1990]
- Ag+ (0.01 mM in assay buffer); Streptomyces virginiae [Priestley 1989]
- Ca2+ (1 mM, partial inhibition); Streptomyces virginiae [Priestley 1989]
- CoCl2; Priestia megaterium [Honorat 1990]
- Cu2+ (0.01 mM in assay buffer); Streptomyces virginiae [Priestley 1989]
- Cu2+ (CuSO4: less inhibition compared with HgCl2 and CoCl2); Priestia megaterium [Honorat 1990]
- Cu2+ (VDH2 : 1 mM, 35.5% inhibition); Streptomyces fradiae [Nguyen 1995c]
- diethyldicarbonate (20 mM, 60% loss of activity); Streptomyces albus [Hyun 2000a]
- Hg+; Streptomyces virginiae [Priestley 1989]
- Hg2+; Priestia megaterium, Streptomyces virginiae [Honorat 1990, Priestley 1989]
- Hg2+ (HgCl2: strong inhibition, partially abolished in presence of 2-mercaptoethanol); Streptomyces fradiae [Vancura 1988]
- iodoacetamide (VDH2: 1 mM, 50% loss of activity); Kitasatospora aureofaciens [Nguyen 1995b]
- iodoacetamide (VDH2: 1 mM, complete inhibition); Streptomyces fradiae [Nguyen 1995c]
- L-valine (10 mM, about 50% loss of specific activity); Priestia megaterium [Honorat 1990]
- L-valine (VDH2: 20 mM instead of 10 mM in reaction mixture caused 22% loss of activity, 50 mM 40% loss of activity); Streptomyces fradiae [Nguyen 1995c]
- L-valine (substrate inhibition at higher concentrations than 20 mM); Streptomyces coelicolor [Navarrete 1990]
- Mg2+ (1 mM, partial inhibition); Streptomyces virginiae [Priestley 1989]
- Mn2+ (MnCl2: less inhibition compared with HgCl2 and CoCl2); Priestia megaterium [Honorat 1990]
- Mn2+ (VDH2: 1 mM, 60% loss of activity); Kitasatospora aureofaciens [Nguyen 1995b]
- N-bromosuccinimide (0.5 mM, complete inhibition); Streptomyces albus [Hyun 2000a]
- oxo(phenyl)acetaldehyde (5 mM, 60% loss of activity); Streptomyces albus [Hyun 2000a]
- p-chloromercuribenzoate (0.01 mM in assay buffer); Streptomyces virginiae [Priestley 1989]
- p-chloromercuribenzoate (0.5 mM, complete inhibition); Streptomyces albus [Hyun 2000a]
- p-chloromercuribenzoate (strong inhibition, partially abolished in presence of 2-mercaptoethanol); Streptomyces fradiae [Vancura 1988]
- p-hydroxymercuribenzoate (VDH2: 0.01 mM, 70% loss of activity); Streptomyces fradiae [Nguyen 1995c]
- p-hydroxymercuribenzoate (VDH2: 0.01 mM, complete inhibition); Kitasatospora aureofaciens [Nguyen 1995b]
- pyridoxal 5'-phosphate (40% loss of activity, forms Schiff base with a lysine residue); Streptomyces albus [Hyun 2000b]
- Urea (3.5 M, complete and irreversible inactivation); Streptomyces virginiae [Priestley 1989]
- Zn2+ (1 mM, partial inhibition); Streptomyces virginiae [Priestley 1989]

Ki:
- 36.8 mM for L-valine; Streptomyces coelicolor [Navarrete 1990]

KM:
- 0.022 mM for NADH (K91A mutant); Streptomyces albus [Hyun 2000b]
- 0.028 mM for NADH (VDH2); Streptomyces fradiae [Nguyen 1995c]
- 0.029 mM for NAD+; Streptomyces fradiae [Vancura 1988]
- 0.029 mM for NADH (K79A mutant); Streptomyces albus [Hyun 2000b]
- 0.04 mM for NAD+ (VDH2); Streptomyces fradiae [Nguyen 1995c]
- 0.05 mM for NADH; Priestia megaterium, Streptomyces fradiae [Honorat 1990, Vancura 1988]
- 0.0576 mM for NADH; Streptomyces albus [Hyun 2000b]
- 0.074 mM for NADH; Streptomyces virginiae [Priestley 1989]
- 0.091 mM for NAD+ (pH 10.5, mutant enzyme C30S); Streptomyces albus [Hyun 2006]
- 0.093 mM for NADH; Streptomyces coelicolor [Navarrete 1990]
- 0.13 mM for 2-oxobutyrate; Streptomyces virginiae [Priestley 1989]
- 0.13 mM for NAD+; Streptomyces albus [Hyun 2000a, Hyun 2000b]
- 0.14 mM for NADPH (shoots); Pisum sativum [Kagan 1969, Kagan 1970]
- 0.15 mM for NAD+ (pH 10.5, wild-type enzyme); Streptomyces albus [Hyun 2006]
- 0.159 mM for NAD+ (pH 10.5, mutant enzyme C251S); Streptomyces albus [Hyun 2006]
- 0.17 mM for NAD+; Streptomyces coelicolor [Navarrete 1990]
- 0.18 mM for NAD+; Streptomyces virginiae [Priestley 1989]
- 0.19 mM for NAD+ (K91A mutant); Streptomyces albus [Hyun 2000b]
- 0.2 mM for NAD+ (K79A mutant); Streptomyces albus [Hyun 2000b]
- 0.235 mM for NADP+ (shoots); Pisum sativum [Kagan 1969, Kagan 1970]
- 0.31 mM for 2-oxoisovalerate (VDH2); Streptomyces fradiae [Nguyen 1995c]
- 0.37 mM for NAD+ (pH 10.5, mutant enzyme V305L); Streptomyces albus [Hyun 2006]
- 0.43 mM for L-valine (VDH2); Streptomyces fradiae [Nguyen 1995c]
- 0.43 mM for NAD+ (A124G mutant); Streptomyces albus [Hyun 2000a]
- 0.438 mM for 2-oxoisovalerate; Streptomyces albus [Hyun 2000b]
- 0.46 mM for 2-oxoisovalerate (VDH2); Kitasatospora aureofaciens [Nguyen 1995b]
- 0.48 mM for 2-oxovalerate; Streptomyces virginiae [Priestley 1989]
- 0.5 mM for 2-oxoisocaproate; Streptomyces virginiae [Priestley 1989]
- 0.538 mM for 2-oxoisovalerate (shoots); Pisum sativum [Kagan 1969, Kagan 1970]
- 0.6 mM for 2-oxoisovalerate; Streptomyces coelicolor [Navarrete 1990]
- 0.67 mM for L-leucine; Streptomyces fradiae [Vancura 1988]
- 0.75 mM for L-valine (VDH2); Kitasatospora aureofaciens [Nguyen 1995b]
- 0.8 mM for 2-oxoisovalerate; Streptomyces fradiae [Vancura 1988]
- 0.8 mM for L-valine (pH 10.5, mutant enzyme C30S); Streptomyces albus [Hyun 2006]
- 0.81 mM for 2-oxocaproate; Streptomyces virginiae [Priestley 1989]
- 0.81 mM for 2-oxoisovalerate; Streptomyces virginiae [Priestley 1989]
- 0.82 mM for 2-oxoisocaproate; Streptomyces fradiae [Vancura 1988]
- 1 mM for 2-oxobutyrate; Streptomyces fradiae [Vancura 1988]
- 1 mM for L-valine; Streptomyces fradiae [Vancura 1988]
- 1.06 mM for 2-oxo-3-methylvalerate (VDH2); Kitasatospora aureofaciens [Nguyen 1995b]
- 1.1 mM for L-valine (shoots); Pisum sativum [Kagan 1969, Kagan 1970]
- 1.18 mM for L-isoleucine; Streptomyces fradiae [Vancura 1988]
- 1.2 mM for 2-oxoisocaproate (VDH2); Kitasatospora aureofaciens [Nguyen 1995b]
- 1.3 mM for L-valine; Streptomyces virginiae [Priestley 1989]
- 1.33 mM for L-norvaline; Streptomyces fradiae [Vancura 1988]
- 1.5 mM for 2-oxoisovalerate; Priestia megaterium [Honorat 1990]
- 1.5 mM for L-valine; Streptomyces albus [Hyun 2000a, Hyun 2000b]
- 1.6 mM for L-valine (pH 10.5, mutant enzyme C251S); Streptomyces albus [Hyun 2006]
- 1.66 mM for L-norvaline (VDH2); Kitasatospora aureofaciens [Nguyen 1995b]
- 1.686 mM for L-valine (pH 10.5, wild-type enzyme); Streptomyces albus [Hyun 2006]
- 1.72 mM for L-isoleucine (VDH2); Kitasatospora aureofaciens [Nguyen 1995b]
- 1.85 mM for L-leucine (VDH2); Kitasatospora aureofaciens [Nguyen 1995b]
- 1.94 mM for 2-oxovalerate; Streptomyces fradiae [Vancura 1988]
- 10 mM for L-valine; Streptomyces coelicolor [Navarrete 1990]
- 10.8 mM for L-isoleucine; Streptomyces virginiae [Priestley 1989]
- 100 mM for L-valine (pH 10.5, mutant enzyme V305L); Streptomyces albus [Hyun 2006]
- 117.6 mM for L-methionine (VDH2); Kitasatospora aureofaciens [Nguyen 1995b]
- 12.3 mM for pyruvate; Streptomyces virginiae [Priestley 1989]
- 15.5 mM for NH4+ (shoots); Pisum sativum [Kagan 1969, Kagan 1970]
- 153 mM for NH4+; Priestia megaterium [Honorat 1990]
- 17.2 mM for pyruvate (VDH2); Kitasatospora aureofaciens [Nguyen 1995b]
- 19.6 mM for L-2-aminobutyrate; Streptomyces virginiae [Priestley 1989]
- 2.08 mM for L-valine (K91A mutant); Streptomyces albus [Hyun 2000b]
- 2.23 mM for 2-oxocaproate; Streptomyces fradiae [Vancura 1988]
- 22 mM for NH4+; Streptomyces fradiae [Vancura 1988]
- 22.5 mM for L-norleucine (VDH2); Kitasatospora aureofaciens [Nguyen 1995b]
- 25 mM for pyruvate; Streptomyces fradiae [Vancura 1988]
- 25.6 mM for NH4+ (VDH2); Streptomyces fradiae [Nguyen 1995c]
- 28.2 mM for L-alanine; Streptomyces fradiae [Vancura 1988]
- 3.07 mM for L-2-aminobutyrate; Streptomyces fradiae [Vancura 1988]
- 3.2 mM for L-norvaline; Streptomyces virginiae [Priestley 1989]
- 3.33 mM for 2-oxo-3-methylvalerate; Streptomyces fradiae [Vancura 1988]
- 30 mM for L-norleucine; Streptomyces virginiae [Priestley 1989]
- 333.3 mM for L-alanine (VDH2); Kitasatospora aureofaciens [Nguyen 1995b]
- 4 mM for L-leucine; Streptomyces virginiae [Priestley 1989]
- 4.35 mM for L-2-aminobutyrate (VDH2); Kitasatospora aureofaciens [Nguyen 1995b]
- 4.5 mM for 2-oxoisovalerate (K91A mutant); Streptomyces albus [Hyun 2000b]
- 50 mM for 2-oxoisovalerate (K79A mutant); Streptomyces albus [Hyun 2000b]
- 55 mM for NH3; Streptomyces virginiae [Priestley 1989]
- 55.06 mM for L-valine (A124G mutant); Streptomyces albus [Hyun 2000a]
- 6.68 mM for L-norleucine; Streptomyces fradiae [Vancura 1988]
- 714 mM for L-valine (K79A mutant); Streptomyces albus [Hyun 2000b]

kcat:
- 0.000483 s-1 for L-valine (K79A mutant); Streptomyces albus [Hyun 2000b]
- 0.0252 s-1 for L-valine (K91A mutant); Streptomyces albus [Hyun 2000b]
- 104 s-1 for L-2-aminobutyrate; Streptomyces virginiae [Priestley 1989]
- 107 s-1 for 2-oxocaproate; Streptomyces virginiae [Priestley 1989]
- 11.9 s-1 for L-leucine; Streptomyces virginiae [Priestley 1989]
- 114 s-1 for pyruvate; Streptomyces virginiae [Priestley 1989]
- 13 s-1 for 2-oxoisovalerate (K91A mutant); Streptomyces albus [Hyun 2000b]
- 164 s-1 for 2-oxovalerate; Streptomyces virginiae [Priestley 1989]
- 17.9 s-1 for L-norleucine; Streptomyces virginiae [Priestley 1989]
- 18 s-1 for L-norvaline; Streptomyces virginiae [Priestley 1989]
- 226 s-1 for 2-oxoisovalerate; Streptomyces virginiae [Priestley 1989]
- 28.3 s-1 for L-valine; Streptomyces virginiae [Priestley 1989]
- 315 s-1 for 2-oxoisovalerate; Streptomyces albus [Hyun 2000b]
- 47.5 s-1 for L-valine; Streptomyces albus [Hyun 2000a, Hyun 2000b]
- 5.7 s-1 for L-valine (A124G mutant); Streptomyces albus [Hyun 2000a]
- 5.75 s-1 for L-isoleucine; Streptomyces virginiae [Priestley 1989]
- 7.22 s-1 for 2-oxoisovalerate (K79A mutant); Streptomyces albus [Hyun 2000b]
- 71.9 s-1 for 2-oxoisocaproate; Streptomyces virginiae [Priestley 1989]
- 99 s-1 for 2-oxobutyrate; Streptomyces virginiae [Priestley 1989]

Specific activity:
- activities of wild type and A124G mutant enzymes; Streptomyces albus [Hyun 2000a]
- effect of L-valine and ammonium in different growth media on the VDH specific activity in crude extract; Streptomyces fradiae, Kitasatospora aureofaciens [Nguyen 1995a]
- values for reductive amination at pH 8.5; Phaseolus vulgaris, Triticum aestivum, Pisum sativum, Zea mays, Glycine max, Plantago sp. [Kagan 1968, Kagan 1970]
- 0.00534 µmol/min/mg (L-phenylalanine); Streptomyces albus [Hyun 2000b]
- 0.7 µmol/min/mg (L-alanine); Streptomyces coelicolor [Navarrete 1990]
- 1.056 µmol/min/mg (L-cysteine); Streptomyces albus [Hyun 2000b]
- 1.2 µmol/min/mg (L-leucine); Streptomyces coelicolor [Navarrete 1990]
- 107.6 µmol/min/mg (2-oxo-3-methylvalerate); Streptomyces albus [Hyun 2000b]
- 14 µmol/min/mg (L-valine); Streptomyces coelicolor [Navarrete 1990]
- 19 µmol/min/mg (L-2-aminobutyrate); Streptomyces coelicolor [Navarrete 1990]
- 19.56 µmol/min/mg (oxidative deamination); Streptomyces fradiae [Nguyen 1995c]
- 19.6 µmol/min/mg; Streptomyces virginiae [Priestley 1989]
- 21.16 µmol/min/mg (L-valine); Streptomyces albus [Hyun 2000a]
- 278 µmol/min/mg (2-oxobutyrate); Streptomyces albus [Hyun 2000b]
- 3.8 µmol/min/mg (L-isoleucine); Streptomyces coelicolor [Navarrete 1990]
- 302.4 µmol/min/mg (2-oxoisovalerate); Streptomyces albus [Hyun 2000b]
- 366.5 µmol/min/mg (reductive amination); Kitasatospora aureofaciens [Nguyen 1995b]
- 4.2 µmol/min/mg (L-leucine); Streptomyces albus [Hyun 2000b]
- 40.92 µmol/min/mg (reductive amination); Streptomyces fradiae [Nguyen 1995c]
- 45.01 µmol/min/mg (NAD+); Kitasatospora aureofaciens [Nguyen 1995b]
- 52.01 µmol/min/mg (2-aminobutyrate); Streptomyces albus [Hyun 2000b]
- 56.33 µmol/min/mg (L-valine); Streptomyces albus [Hyun 2000b]
- 64.31 µmol/min/mg (oxidative deamination); Kitasatospora aureofaciens [Nguyen 1995b]
- 7.02 µmol/min/mg (L-isoleucine); Streptomyces albus [Hyun 2000b]
- 7.68 µmol/min/mg (L-alanine); Streptomyces albus [Hyun 2000b]
- 7.8 µmol/min/mg; Priestia megaterium [Honorat 1990]
- 81.8 µmol/min/mg (2-oxoisocaproate); Streptomyces albus [Hyun 2000b]

Localisation:
- particle-bound (leaves, seedling shoots); Phaseolus vulgaris, Triticum aestivum, Pisum sativum, Zea mays, Glycine max, Plantago sp. [Kagan 1968, Kagan 1970]
- particle-bound (sprout); Pisum sativum [Kagan 1969]
- soluble (roots); Pisum sativum, Phaseolus vulgaris, Glycine max [Kagan 1969, Kagan 1968, Kagan 1970]
- soluble (soluble enzyme expressed in Escherichia coli); Streptomyces albus [Hyun 2000a, Hyun 2000b]

Source tissue:
- enzyme activity observed in seedling shoots, but not in roots; Triticum aestivum, Zea mays [Kagan 1968]
- leaf (subcellular particles); Triticum aestivum, Zea mays, Plantago sp. [Kagan 1968, Kagan 1970]
- root (soluble enzyme); Phaseolus vulgaris, Pisum sativum, Glycine max [Kagan 1968, Kagan 1970]
- seedling; Triticum aestivum, Zea mays [Kagan 1970]
- seedling (enzyme associated with subcellular particles); Phaseolus vulgaris, Triticum aestivum, Pisum sativum, Zea mays, Glycine max [Kagan 1968]
- seedling (subcellular structures); Phaseolus vulgaris, Pisum sativum, Glycine max [Kagan 1970]
- sprout; Pisum sativum [Kagan 1969]

Variants:
- active site lysine residue modified with pyridoxal 5â-phosphate; Streptomyces albus [Hyun 2000b]
- A124G (lower activity toward aliphatic amino acid substrates, e.g. catalytic rate constant for oxidative deamination of L-valine is only 12% of the wild type, but higher activities toward L-phenylalanine, L-tyrosine, and L-methionine); Streptomyces albus [Hyun 2000a]
- C251S (kcat for deamination is 13% of the wild-type value); Streptomyces albus [Hyun 2006]
- C30S (kcat for deamination is 13% of the wild-type value); Streptomyces albus [Hyun 2006]
- K79A (lower affinity for L-valine and 2-oxoisovalerate and lower catalytic rate constants compared to the wild type enzyme); Streptomyces albus [Hyun 2000b]
- K91A (lower affinity for L-valine and 2-oxoisovalerate and lower catalytic rate constants compared to the wild type enzyme); Streptomyces albus [Hyun 2000b]
- V305L (kcat for deamination is 0.1% of the wild-type value); Streptomyces albus [Hyun 2006]

Subunits:
- x * 38000, SDS-PAGE; Streptomyces albus [Hyun 2000b]
- dimer (2 * 38000, SDS-PAGE); Streptomyces albus [Hyun 2000a]
- dimer (2 * 41000, SDS-PAGE); Streptomyces coelicolor [Navarrete 1990]
- dimer (2 * 41000, VDH2, SDS-PAGE); Streptomyces fradiae [Nguyen 1995c]
- dimer (2 * 41200, SDS-PAGE); Streptomyces virginiae [Priestley 1989]
- dodecamer (12 * 18000, SDS-PAGE); Streptomyces fradiae [Vancura 1988]
- hexamer (6 * 41000, VDH2, SDS-PAGE); Kitasatospora aureofaciens [Nguyen 1995b]

Molecular weight:
- 18000 Da (12 * 18000, SDS-PAGE); Streptomyces fradiae [Vancura 1988]
- 215000 Da (equilibrium ultracentrifugation); Streptomyces fradiae [Vancura 1988]
- 218000 Da (gel filtration); Streptomyces fradiae [Vancura 1988]
- 240000 Da (VDH2, gel filtration); Kitasatospora aureofaciens [Nguyen 1995b]
- 38000 Da (2 * 38000, SDS-PAGE); Streptomyces albus [Hyun 2000a]
- 38000 Da (x * 38000, SDS-PAGE); Streptomyces albus [Hyun 2000b]
- 41000 Da (2 * 41000, SDS-PAGE); Streptomyces coelicolor [Navarrete 1990]
- 41000 Da (2 * 41000, VDH2, SDS-PAGE); Streptomyces fradiae [Nguyen 1995c]
- 41000 Da (6 * 41000, VDH2, SDS-PAGE); Kitasatospora aureofaciens [Nguyen 1995b]
- 41200 Da (2 * 41200, SDS-PAGE); Streptomyces virginiae [Priestley 1989]
- 67000 Da (gel filtration); Streptomyces albus [Hyun 2000a]
- 70000 Da (gel filtration); Streptomyces coelicolor [Navarrete 1990]
- 80000 Da (VDH2, gel filtration); Streptomyces fradiae [Nguyen 1995c]
- 88000 Da (gel filtration); Streptomyces virginiae [Priestley 1989]

pH optimum:
- 10 (oxidative deamination); Streptomyces virginiae [Priestley 1989]
- 10-10.5 (oxidative deamination of L-valine, L-norvaline, L-leucine, and L-norleucine); Streptomyces albus [Hyun 2000a]
- 10.4 (VDH2: oxidative deamination of L-valine, 0.3 M glycine-KCl-KOH buffer); Kitasatospora aureofaciens, Streptomyces fradiae [Nguyen 1995b, Nguyen 1995c]
- 10.5 (oxidative deamination of L-valine); Priestia megaterium, Streptomyces coelicolor, Streptomyces albus [Honorat 1990, Navarrete 1990, Hyun 2000a]
- 10.5-10.7 (oxidative deamination of L-valine, in presence of 0.3 M glycine-KCl-KOH buffer); Streptomyces fradiae [Vancura 1988]
- 11 (roots, oxidative deamination of L-valine); Pisum sativum [Kagan 1968, Kagan 1970]
- 8 (reductive amination of 2-oxoisovalerate); Streptomyces albus [Hyun 2000a]
- 8-8.5 (reductive amination of 2-oxoisovalerate, 2-oxoisocaproate, 2-oxobutyrate, and DL-2-oxo-3-methylvalerate); Streptomyces albus [Hyun 2000a]
- 8.4-8.6 (shoots, reductive amination of valine ketoanalogue); Pisum sativum [Kagan 1968, Kagan 1970]
- 8.5 (reductive amination); Priestia megaterium [Honorat 1990]
- 8.7-8.9 (reductive amination of 2-oxoisovalerate, in presence of 0.3 M Tris-HCl buffer); Streptomyces fradiae [Vancura 1988]
- 8.8 (VDH2: reductive amination of 2-oxoisovalerate, 0.3 M Tris-HCl buffer); Streptomyces fradiae [Nguyen 1995c]
- 9 (VDH2: reductive amination of 2-oxoisovalerate, 0.3 M Tris-HCl buffer); Kitasatospora aureofaciens [Nguyen 1995b]
- 9 (reductive amination of 2-oxoisovalerate); Streptomyces coelicolor [Navarrete 1990]
- 9.3 (roots, reductive amination of valine ketoanalogue); Pisum sativum [Kagan 1968, Kagan 1970]
- 9.4-9.6 (shoots, oxidative deamination of L-valine); Pisum sativum [Kagan 1968, Kagan 1970]
- 9.5 (oxidative deamination of L-valine); Pisum sativum [Kagan 1969, Kagan 1970]
- 9.5 (reductive amination); Streptomyces virginiae [Priestley 1989]

pH range:
- 10.5 (above rates of reductive amination and oxidative deamination decrease dramatically); Streptomyces virginiae [Priestley 1989]
- 8.5-9.5 (pH 8.5: 40% loss of activity, pH 9.5: 10% loss of activity); Streptomyces coelicolor [Navarrete 1990]

Temperature optimum:
- 21 °C (assay at); Streptomyces virginiae [Priestley 1989]
- 25 °C (assay at); Streptomyces albus [Hyun 2000a]
- 30 °C (assay at); Streptomyces fradiae [Vancura 1988]
- 40 °C (enzyme in shoots); Pisum sativum [Kagan 1970]
- 47 °C; Priestia megaterium [Honorat 1990]
- 65 °C; Streptomyces fradiae, Kitasatospora aureofaciens [Vancura 1988, Nguyen 1995b, Nguyen 1995c]

pH stability:
- 6.3 (VDH2: stable at pH 6.3 during purification step Reactive-Blue 2 Sepharose chromatography); Streptomyces fradiae [Nguyen 1995c]
- 7 (below markedly unstable); Streptomyces virginiae [Priestley 1989]
- 7.4 (most stable); Streptomyces virginiae [Priestley 1989]

Thermal stability:
- 30 °C (0.75 M ammonia buffer pH 8.5, half-life: 12 days); Priestia megaterium [Honorat 1990]

Stability:
- glycerol stabilizes; Streptomyces coelicolor [Navarrete 1990]

Storage:
- -20°C, 0.2 M Tris-HCl buffer, pH 7.4, 3 months, no loss of activity; Streptomyces fradiae [Vancura 1988]
- -20°C, 50 mM Tris-HCl buffer, pH 7.4, 5 mM 2-mercaptoethanol, 1 mM EDTA, 30% v/v glycerol, 24 h, 90% loss of activity; Streptomyces fradiae [Nguyen 1995c]
- -20°C, 70% (NH4)2SO4 suspension in 0.2 M Tris-HCl buffer, 5 months, stable; Streptomyces fradiae [Vancura 1988]
- -70°C, 25 mM sodium phosphate buffer pH 7, equal volume of glycerol, 3 months, stable; Streptomyces virginiae [Priestley 1989]
- -80°C, 100 mM Tris-HCl buffer, pH 7.4, 20% v/v glycerol, 2 months, stable; Kitasatospora aureofaciens [Nguyen 1995b]
- -80°C, 50 mM potassium phosphate pH 7.5, 10% v/v glycerol, 1 mM EDTA, 5 mM 2-mercaptoethanol, 1 month, loss of specific activity; Streptomyces coelicolor [Navarrete 1990]
- 4°C, 0.2 M Tris-HCl buffer, pH 7.4, 24 h, no loss of activity; Streptomyces fradiae [Vancura 1988]
- 4°C, 50 mM Tris-HCl buffer, pH 7.4, 5 mM 2-mercaptoethanol, 1 mM EDTA, 10% v/v glycerol, 48 h, stable; Streptomyces fradiae [Nguyen 1995c]

Cloning:
- valDH gene cloned to identify the active site, coding region expressed in Escherichia coli using a pET expression system; Streptomyces albus [Hyun 2000a, Hyun 2000b]
- vdh gene; Streptomyces coelicolor, Streptomyces fradiae, Streptomyces virginiae, Kitasatospora aureofaciens [Hyun 2000b]
- vdh gene encoding VDH2, only one gene responsible for VDH activity, VDH2 is the only active VDH; Streptomyces fradiae [Nguyen 1995c]

Purification:
- 143fold purification; Streptomyces coelicolor [Navarrete 1990]
- 1508fold purification; Streptomyces fradiae [Vancura 1988]
- 180fold purification; Streptomyces virginiae [Priestley 1989]
- 21fold purification; Pisum sativum [Kagan 1969]
- His-bind resin column, 95% purity; Streptomyces albus [Hyun 2000b]
- shoots: 21fold purification, roots: 3.9fold purification; Pisum sativum [Kagan 1970]
- soluble enzyme from roots, 3.9fold purification; Pisum sativum [Kagan 1968]
- VDH and A124G mutant, His-bind resin column; Streptomyces albus [Hyun 2000a]
- VDH2, 346fold purification; Streptomyces fradiae [Nguyen 1995c]
- VDH2, 52.6fold purification; Kitasatospora aureofaciens [Nguyen 1995b]

Enzyme: EC 1.4.1.8: valine dehydrogenase (NADP+).
Names used:
- ValDH; Streptomyces albus [Hyun 2006]

References:
[Honorat 1990] Honorat, A.; Monot, F.; Ballerini, D. Synthesis of L-alanine and L-valine by enzyme systems from Bacillus megaterium (1990), Enzyme Microb. Technol., 12, 515-520.
[Vancura 1988] Vancura, A.; Vancurova, I.; Volc, J.; Fussey, S.P.M.; Flieger, M.; Neuzil, J.; Marsalek, J.; Behal, V. Valine dehydrogenase from Streptomyces fradiae: purification and properties (1988), J. Gen. Microbiol., 134, 3213-3219.
[Navarrete 1990] Navarrete, R.M.; Vara, J.A.; Hutchinson, C.R. Purification of an inducible L-valine dehydrogenase of Streptomyces coelicolor A3(2) (1990), J. Gen. Microbiol., 136, 273-281.
[Priestley 1989] Priestley, N.D.; Robinson, J.A. Purification and catalytic properties of L-valine dehydrogenase from Streptomyces cinnamonensis (1989), Biochem. J., 261, 853-861.
[Kagan 1969] Kagan, Z.S.; Polyakov, V.A.; Kretovich, V.L. Purification and properties of valine dehydrogenase (1969), Biokhimiya, 34, 59-65.
[Kagan 1968] Kagan, Z.S.; Polyakov, V.A.; Kretovich, V.L. Soluble valine dehydrogenase from roots of plant seedlings (1968), Biokhimiya, 33, 89-96.
[Kagan 1970] Kagan, Z.S.; Polyakov, V.A.; Kretovich, V.L. Further studies on plant valine dehydrogenase (1970), Enzymologia, 38, 201-224.
[Nguyen 1995a] Nguyen, K.T.; Nguyen, L.T.; Behal, V. The introduction of valine dehydrogenase activity from Streptomyces by L-valine is not repressed by ammonium (1995), Biotechnol. Lett., 17, 31-34.
[Hyun 2000a] Hyun, C.G.; Kim, S.S.; Lee, I.H.; Suh, J.W. Alteration of substrate specificity of valine dehydrogenase from Streptomyces albus (2000), Antonie van Leeuwenhoek, 78, 237-242.
[Hyun 2000b] Hyun, C.G.; Kim, S.S.; Park, K.H.; Suh, J.W. Valine dehydrogenase from Streptomyces albus: gene cloning, heterologous expression and identification of active site by site-directed mutagenesis (2000), FEMS Microbiol. Lett., 182, 29-34.
[Nguyen 1995b] Nguyen, L.T.; Nguyen, K.T.; Kopecky, J.; Nova, P.; Novotna, J.; Behal, V. Purification and characterization of a novel valine dehydrogenase from Streptomyces aureofaciens (1995), Biochim. Biophys. Acta, 1251, 186-190.
[Nguyen 1995c] Nguyen, L.T.; Nguyen, K.T.; Spizek, J.; Behal, V. The tylosin producer, Streptomyces fradiae, contains a second valine dehydrogenase (1995), Microbiology, 141, 1139-1145.
[Hyun 2006] Hyun, C.G.; Kim, S.S.; Suh, J.W. Identification of essential amino acid residues in valine dehydrogenase from Streptomyces albus (2006), J. Microbiol., 44, 50-53.